2-Amino-4-chloro-4-pentenoic acid
KEGG compound C04075
Also called: (S)-2-Amino-4-chloro-4-pentenoic acid; L-2-Amino-4-chloropent-4-enoate; 4-Chloro-allyl-L-glycine

Properties:
* Formula: C5H8ClNO2
* Exact mass: 149.0244
* Mol weight: 149.57

Reactions:
* 2-Amino-4-chloro-4-pentenoic acid + H2O <=> 2-Hydroxy-2,4-pentadienoate + Cl- + Ammonia (R02605, EC 4.5.1.4)
* 4-Chloro-L-lysine + Reduced acceptor + Oxygen <=> 2-Amino-4-chloro-4-pentenoic acid + Acceptor + Formaldehyde + Ammonia + H2O (R12408, EC 1.14.99.-)
* 2-Amino-4-chloro-4-pentenoic acid <=> L-Propargylglycine + Cl- + H+ (R12409, EC 4.5.1.-)

Pathways:
* Biosynthesis of various other secondary metabolites (map00997)
* Metabolic pathways (map01100)
* Biosynthesis of secondary metabolites (map01110)

Modules:
* Ethynylserine biosynthesis, lysine => ethynylserine (M00906)

Cross-references:
* CAS: 55528-30-8
* PubChem: 6770
* ChEBI: 15885
* J-GLOBAL: J90.275F
